Polypeptide chain elongation in Ehrlichia ruminantium (strain Welgevonden)

Class: Protein biosynthesis

Member: Elongation factor P, gene efp (Erum3190), UniProt Q5HBL2
  Location: Cytoplasm
  Function: Involved in peptide bond synthesis. Stimulates efficient translation and peptide-bond synthesis on native or reconstituted 70S ribosomes in vitro. Probably functions indirectly by altering the affinity of the ribosome for aminoacyl-tRNA, thus increasing their reactivity as acceptors for peptidyl transferase.
  Evidence for the pathway: by sequence model
